MNXR196605: reaction in the MetaNetX namespace

Reaction: S-adenosyl-L-homocysteine + methyl gibberellin A34 + H(+) = S-adenosyl-L-methionine + Gibberellin A34
Mass and charge balanced.
Compounds:
- S-adenosyl-L-homocysteine (MNXM1102167; chebi:57856), C14H20N6O5S, charge 0, SMILES NC1=NC=NC2=C1N=CN2[C@@H]1O[C@H](CSCC[C@H]([NH3+])C(=O)[O-])[C@@H](O)[C@H]1O
- methyl gibberellin A34 (MNXM1368642; metacycM:CPD-12350), C20H26O6, charge 0, SMILES C=C1C[C@]23C[C@@H]1CC[C@H]2[C@@]12C[C@H](O)[C@H](O)[C@](C)(C(=O)O1)[C@H]2[C@@H]3C(=O)OC
- H(+) (MNXM1; mnx:PROTON), H, charge 1, SMILES [H+]
- S-adenosyl-L-methionine (MNXM1363767; chebi:59789), C15H23N6O5S, charge 1, SMILES C[S+](CC[C@H]([NH3+])C(=O)[O-])C[C@H]1O[C@@H](N2C=NC3=C2N=CN=C3N)[C@H](O)[C@@H]1O
- Gibberellin A34 (MNXM1364237; keggC:C11868), C19H24O6, charge 0, SMILES C=C1C[C@]23C[C@H]1CC[C@H]2[C@@]12C[C@H](O)[C@H](O)[C@](C)(C(=O)O1)[C@H]2[C@@H]3C(=O)O
EC numbers: 2.1.1

The same reaction in each source database:
- MetaCyc RXN-11384: S-adenosyl-L-methionine + gibberellin A34 => methyl gibberellin A34 + S-adenosyl-L-homocysteine
